Pathway figure: Modeling the DG-CA3 network
Paper: Corruption of the Dentate Gyrus by “Dominant” Granule cells: Implications for Dentate Gyrus Function in Health and Disease. Helen E. Scharfman, et al. Neurobiol Learn Mem. ;129:69-82. PMC4792754, F1

Caption: Modeling the DG-CA3 network. A1. The structure of the rodent DG is shown. There are three divisions of the molecular layer (MOL; outer, middle and inner), a granule cell layer (GCL) and hilus. The dotted line distinguishes the hilus from area CA3. In CA3 there are several layers: stratum oriens (SO), stratum pyramidale (SP), stratum lucidum (SL) where the mossy fiber pathway is located, stratum radiatum (SR) where the recurrent collaterals of pyramidal cells terminate, and stratum lacunosum-moleculare (SLM) where the entorhinal cortical projection (perforant path) innervates CA3 pyramidal cell distal dendrites. A2. Simplified schematic of some major pathways and cell types in the DG-CA3 model are shown. PP= perforant path. IN=interneuron. There are two types of IN shown in the DG, a perisomatic-targeting cell exemplified by the ‘basket’ cell with a pyramidal morphology (triangle) and a dendritic-targeting cell represented by the HIPP cell (oval; HIPP= hilar cell with an axon targeting the layer containing the p erforant path terminals). INs are also located in CA3 (oval). Note that the mossy fibers have both giant boutons as well as filamentous extensions that make synapses, primarily onto IN. MC=mossy cell. PYR= pyramidal cell. GC=granule cell. From (). B. The DG-CA3 network model. Abbreviations as in part A. βHIPP, βMC and βIN are constants governing connection strengths in the model. For additional details, see (; ).
